isofenphos
Mus musculus, Comparative Toxicogenomics Database, MeSH C035019

Interactions in context:
- isofenphos binds to and results in increased activity of NR1I2 protein (PMID 21115097)
- isofenphos metabolite binds to and results in increased activity of NR1I2 protein (PMID 21115097)
